SNAI2 (snail homolog 2 (Drosophila))
Signalling relations curated in SPIKE. Organism: Homo sapiens.

- Upstream: LEF/TCF-BETA CATENIN activates (+) SNAI2 by transcription regulation [Lambertini 2010, PMID 20128911]
- Upstream: CTNNB1 regulates (effect not stated) SNAI2 by indirect. Extracted automatically from Kegg XML filespath:hsa04520
- Downstream: SNAI2 inhibits (-) CDH1. Extracted automatically from Kegg XML filespath:hsa04520
- Interacts with: SOX9 [PMID 16510505]; CTBP2 (IP) [PMID 16713569]